Organism: Homo sapiens

Regulation collected from pathway and interaction resources:
- CREB1 (Cyclic AMP-responsive element-binding protein 1) induces transcription of [this gene product] [IntAct; PMID 24315104]
- NCOR1 (Nuclear receptor corepressor 1) induces transcription of [this gene product] [IntAct; PMID 24315104]
- Binding partners, no direction known: APP [HINT, InnateDB; PMID 21244100, 21832049]

Intercellular roles and location: intracellular

Target: MRPL49
Identifier: Q13405
Protein name: Large ribosomal subunit protein mL49